Pathway: adenosylcobalamin biosynthesis
Organism: Escherichia coli O127:H6 (strain E2348/69 / EPEC)

Class: Cofactor biosynthesis

Sub-pathway: adenosylcobalamin from cob(II)yrinate a,c-diamide
Step 7 of 7: Adenosylcobinamide-GDP ribazoletransferase, gene cobS (E2348C_2125), UniProt B7UT21, EC 2.7.8.26
  alpha-ribazole + adenosylcob(III)inamide-GDP = adenosylcob(III)alamin + GMP + H(+) [RHEA:16049]
  alpha-ribazole 5'-phosphate + adenosylcob(III)inamide-GDP = adenosylcob(III)alamin 5'-phosphate + GMP + H(+) [RHEA:23560]
  Cofactors: Mg(2+)
  Location: Cell inner membrane; Multi-pass membrane protein
  Function: Joins adenosylcobinamide-GDP and alpha-ribazole to generate adenosylcobalamin (Ado-cobalamin). Also synthesizes adenosylcobalamin 5'-phosphate from adenosylcobinamide-GDP and alpha-ribazole 5'-phosphate.
  Evidence for the pathway: by sequence model

Sub-pathway: precorrin-2 from uroporphyrinogen III
Step 1 of 1: Siroheme synthase, gene cysG (E2348C_3618), UniProt B7UK79, EC 2.1.1.107, 1.3.1.76, 4.99.1.4
  uroporphyrinogen III + 2 S-adenosyl-L-methionine = precorrin-2 + 2 S-adenosyl-L-homocysteine + H(+) [RHEA:32459]
  precorrin-2 + NAD(+) = sirohydrochlorin + NADH + 2 H(+) [RHEA:15613]
  siroheme + 2 H(+) = sirohydrochlorin + Fe(2+) [RHEA:24360]
  Function: Multifunctional enzyme that catalyzes the SAM-dependent methylations of uroporphyrinogen III at position C-2 and C-7 to form precorrin-2 via precorrin-1. Then it catalyzes the NAD-dependent ring dehydrogenation of precorrin-2 to yield sirohydrochlorin. Finally, it catalyzes the ferrochelation of sirohydrochlorin to yield siroheme.
  Evidence for the pathway: by sequence model

Sub-pathway: sirohydrochlorin from precorrin-2
Step 1 of 1: Siroheme synthase, gene cysG (E2348C_3618), UniProt B7UK79, EC 2.1.1.107, 1.3.1.76, 4.99.1.4
  uroporphyrinogen III + 2 S-adenosyl-L-methionine = precorrin-2 + 2 S-adenosyl-L-homocysteine + H(+) [RHEA:32459]
  precorrin-2 + NAD(+) = sirohydrochlorin + NADH + 2 H(+) [RHEA:15613]
  siroheme + 2 H(+) = sirohydrochlorin + Fe(2+) [RHEA:24360]
  Evidence for the pathway: by sequence model
